Possible Homo sapiens genes, matched automatically to the figure's text: STAT3, TLR4, TNF, IRS1, TNFAIP3, TLR9

Caption: (A) TNF-α or LPS activates each receptor, such as TNFR and LPS4 or 9, leading to increase NF-κB phosphorylation through the activation of MAPK, STAT3, JNK, or AMPK expression. Additionally, the production of reactive oxygen species (ROS) contributes to mitochondrial dysfunction and inflammasome activation, which in turn accelerate IL-1β maturation and secretion. (B) miR-34a inhibited MAPK-mediated NF-κB phosphorylation via activation of TLR4, which is triggered by LPS or high-glucose levels. Besides, NF-κB-mediated TNF-α induction activates its receptor and activated inflammatory signaling pathway. However, this signaling pathway is inactivated by miR-125b/TRNAIP3-mediated TNF-α receptor ubiquitination. In addition, IL-6 secretion by NF-κB activation increased phosphorylation of STAT3 and activated miR-233-enriched exosome which was source of IL-6 over production. Accelerated inflammatory signaling pathway induced PERK-mediated eIF2α phosphorylation suppressed by miR-26a and miR-26a suppressed eIF2α-activated NF-κB p65 translocation into nucleus. Moreover, high-glucose activated IRS-1/AKT signaling pathway and FOXO3 that suppressed by miR-122-5p activation. (C) The environment of the intestine and liver is closely linked to the disruption of gut microbiota, which can be induced by dysregulation of diets. Briefly, LPS secreted by disruption of gut microbiota increased gut inflammation through inactivating AMPK/PPARβ/δ mechanisms. Moreover, dephosphorylation of AMPK-mediated PPARα suppression caused by disruption of gut microbiota increased PGC1α-mediated lipid metabolisms and induced liver steatosis. In addition, activation of PPARγ stabilized cellular homeostasis through induction of IL-10 and iNOS mRNA expression. Furthermore, LPS comes from dysfunction of gut microbiota activated TLR4-mediated NF-κB signaling pathway in hepatocyte through blood flow in portal vein. NAFLD, non-alcoholic fatty liver disease; TNF-α, tumor necrosis factor-α; NF-κB, nuclear factor of kappa photopolypeptide enhancer; MAPK, mitogen-activated protein kinase; STAT3, signal transducer and activator of transcription 3; AMPK, AMP-activated protein kinase; IL, interleukin; TLR, toll-like receptor; IRS-1, insulin receptor substrate 1; PPAR, peroxisome proliferator-activated receptor; PGC1α, PPARγ coactivator-1α; iNOS, inducible nitric oxide synthase; ER, endoplasmic reticulum; HFD, high-fat diet; FFA, free fatty acid
Paper: Experimental model and novel therapeutic targets for non-alcoholic fatty liver disease development. Yujin Jin, et al. Korean J Physiol Pharmacol. 2023 Jul 1;27(4). PMC10316197, F2
Pathway figure: Inflammation on NAFLD progression
